MIBiG BGC0000491: gassericin A

Organism: Lactobacillus gasseri (NCBI taxon 1596)
Biosynthetic class: ribosomal, unmodified
Locus: AB007043.2
Annotation: completeness unknown, quality questionable.

Compounds
- gassericin A: bioactivity: antibacterial

Genes, in cluster order
- gaaB (BAG66052.1; 174 aa, + strand)
- gaaC (BAG66053.1; 60 aa, + strand)
- gaaA (BAA22261.1; 91 aa, + strand): gassericin A. predicted role: biosynthetic; domains BacteriocIIc_cy
- gaaD (BAG66054.1; 162 aa, + strand)
- gaaI (BAG66055.1; 53 aa, + strand): immunity peptide
- gaaT (BAG66056.1; 226 aa, + strand): putative ATP binding protein. predicted role: transport
- gaaE (BAG66057.1; 212 aa, + strand)

References: PMID 9648219, PMID 19114506